# Prolyl 4-hydroxylase (alpha(II)-type)

Organism: Mammalia
Source: CORUM
Purification: cosedimentation
Reference: PMID 7753822

Prolyl 4-hydroxylase (EC 1.14.11.2) catalyzes the formation of 4-hydroxyproline in collagens and related proteins.

Subunits (2):
- P4ha2: Prolyl 4-hydroxylase subunit alpha-2
- P4HB: Protein disulfide-isomerase 

Functions: protein hydroxylation; protein methylation; protein binding; cofactor binding; endoplasmic reticulum
